TRB: pathway-derived functional interactions
Reactome functional interaction network. Organism: Homo sapiens.

TRB acts on [activation, same complex, shared input] CBL.
TRB acts on [activation, same reaction] GRAP2, ITK, LAT, LCP2, VAV1.
TRB acts on [activation] CSK, DBNL, FYB1, IL2, IL2RA, IL2RB, IL2RG, JUN, MAP4K1, PAG1, PRKCQ, SHC1.
TRB acts on and is acted on by [activation, same reaction] CD28, CD80, CD86.
TRB acts on and is acted on by [activation] PTPN6.
TRB acts on and is inhibited (-) by [activation, inhibition, same complex, same reaction, shared input] JAK2.
TRB acts on and is inhibited (-) by [activation, inhibition, same reaction] IL12A, IL12B, IL12RB1, IL12RB2, TYK2.
TRB acts on and is inhibited (-) by [activation, inhibition] PTPN11.
TRB is acted on by [activation] GNB1, GNG2, PTPRC.
TRB is functionally linked, without direction, to [same complex, same reaction, shared input] FYN.
TRB is functionally linked, without direction, to [same complex, shared input] B2M, CD4, CD8A, CD8B, HLA-A, HLA-DRA, HLA-DRB1, LCK, SH3BP2, SLA2, ZAP70.
TRB is functionally linked, without direction, to [same complex] CD247, CD3D, CD3E, CD3G, TRAV3.
TRB is functionally linked, without direction, to [same reaction] MAPK8, STAT4, TBX21.
TRB is inhibited by (-) [inhibition] GNAI1, GNAI2, GNAI3, GNAO1, GNAZ, RGS1.